Organism: Ralstonia pickettii (strain 12J)

Sub-pathway: UMP from uracil
Step 1 of 1: Uracil phosphoribosyltransferase, gene upp (Rpic_2386), UniProt B2U8Z0, EC 2.4.2.9
  UMP + diphosphate = 5-phospho-alpha-D-ribose 1-diphosphate + uracil [RHEA:13017]
  Cofactors: Mg(2+)
  Regulation: Allosterically activated by GTP.
  Evidence for the pathway: by sequence model

Pathway: UMP biosynthesis via salvage pathway (pyrimidine metabolism) in Ralstonia pickettii (strain 12J).
